Selected summary of the ATM signaling network
The ATM signaling network in development and disease. Travis H. Stracker, et al. Front Genet. 2013;4:37. PMC3607076, F4

Selected summary of the ATM signaling network. A non-comprehensive schematic of ATM signaling pathways described in the text. ATM substrates are indicated in bold black, other pathway effectors in black, affected cellular processes in blue, and cell cycle checkpoints in green. See text for details regarding the signaling pathways depicted.

Text mining of the figure suggests these Homo sapiens genes: ATM, ATR, ATF2, HMGN1, ATMIN, G6PD, MDC1, TSC2, CEP63, BUB1, RNF8, RNF168, RNF20, RNF40, RIF1, HDAC4, H2AX
